Protein: Usp20 (ubiquitin specific peptidase 20)
Organism: Mus musculus
Source: PhosphoSitePlus regulatory sites
Protein type: DEUBIQUITINASE; EC 3.4.19.12; Protease; Ubiquitin conjugating system; Ubiquitin-specific protease
UniProt: Q8C6M1

Modified sites with a known effect (3):
- S132 phosphorylation: AVADEGEsESEDDDL | function: protein stabilization; molecular association, regulation; ubiquitination | process: signaling pathway regulation | protein binding: AMFR (induced) | note: inhibits ubiquitination of HMGCR thus stabilizing it, regulates the mTORC1?USP20?HMGCR pathway | PMID 33177714
- S134 phosphorylation: ADEGESEsEDDDLKP | function: protein stabilization; molecular association, regulation; ubiquitination | process: signaling pathway regulation | protein binding: AMFR (induced) | note: inhibits ubiquitination of HMGCR thus stabilizing it, regulates the mTORC1?USP20?HMGCR pathway | PMID 33177714
- S334 phosphorylation: RMKDRKFsWGQQRTN | function: molecular association, regulation; ubiquitination; intracellular localization; phosphorylation | process: apoptosis, altered; cell motility, induced; cell growth, induced; signaling pathway regulation | protein binding: TRAF6 (disrupted); ADRB1 (induced) | note: regulates NFKB signaling; deubiquitinates ?1AR and inhibits ?1AR trafficking to lysosomes | PMID 30538132; 37311534
